iPC815: Transport; Outer Membrane
Organism: Yersinia pestis CO92
33 reactions and 8 genes.

1. Glucose transport via diffusion (extracellular to periplasm) (GLCtex_copy2)
   D-Glucose [extracellular space] → D-Glucose [periplasm]
   Genes: YPO_RS19545 [YPO3711]

2. 1,4-alpha-D-glucan transport via diffusion (extracellular to periplasm) irreversible (14GLUCANtexi), EC 2.4.1.161
   1,4-alpha-D-glucan [extracellular space] → 1,4-alpha-D-glucan [periplasm]
   Genes: YPO_RS19545 [YPO3711]

3. N-acetylneuraminate transport via diffusion (extracellular to periplasm) (ACNAMtex)
   N-Acetylneuraminate [extracellular space] ⇌ N-Acetylneuraminate [periplasm]
   Genes: YPO_RS07115 [YPO1222]

4. Adenosine transport via diffusion (extracellular to periplasm) (ADNtex)
   Adenosine [extracellular space] ⇌ Adenosine [periplasm]

5. Adenosylcobalimin transport via ton system (extermal) (ADOCBLtonex)
   Adenosylcobalamin [extracellular space] + H+ [periplasm] → Adenosylcobalamin [periplasm] + H+ [cytosol]
   Genes: tonB [YPO2193] and exbD [YPO0683] and exbB [YPO0682]

6. Coprogen transport via ton system (extracellular) (CPGNtonex)
   Coprogen [extracellular space] + H+ [periplasm] → Coprogen [periplasm] + H+ [cytosol]
   Genes: tonB [YPO2193] and exbD [YPO0683] and exbB [YPO0682]

7. Cobinamide transport via ton system (extermal) (CBItonex)
   Cobinamide [extracellular space] + H+ [periplasm] → Cobinamide [periplasm] + H+ [cytosol]

8. Cob(1)alamin transport via ton system (extermal) (CBL1tonex)
   Cob(I)alamin [extracellular space] + H+ [periplasm] → Cob(I)alamin [periplasm] + H+ [cytosol]

9. Deoxyadenosine transport via diffusion (extracellular to periplasm) (DADNtex)
   Deoxyadenosine [extracellular space] ⇌ Deoxyadenosine [periplasm]

10. Deoxycytidine transport via diffusion (extracellular to periplasm) (DCYTtex)
   Deoxycytidine [extracellular space] ⇌ Deoxycytidine [periplasm]

11. Fatty acid (dodecanoate) transport via facilitated irreversible diffusion (extracellular to periplasm) (DDCAtexi)
   Dodecanoate (n-C12:0) [extracellular space] → Dodecanoate (n-C12:0) [periplasm]
   Genes: fadL [YPO2744]

12. Fe-enterobactin transport via ton system (extracellular) (FEENTERtonex)
   Fe-enterobactin [extracellular space] + H+ [periplasm] → Fe-enterobactin [periplasm] + H+ [cytosol]
   Genes: tonB [YPO2193] and exbD [YPO0683] and exbB [YPO0682]

13. Ferroxamine transport via ton system (extracellular) (FEOXAMtonex)
   Generic ferrioxamine-Fe-III [extracellular space] + H+ [periplasm] → Generic ferrioxamine-Fe-III [periplasm] + H+ [cytosol]
   Genes: tonB [YPO2193] and exbD [YPO0683] and exbB [YPO0682]

14. Deoxyuridine transport via diffusion (extracellular to periplasm) (DURItex)
   Deoxyuridine [extracellular space] ⇌ Deoxyuridine [periplasm]

15. Ferric-dicitrate transport via ton system (extracellular) (FE3DCITtonex)
   Fe(III)dicitrate [extracellular space] + H+ [periplasm] → Fe(III)dicitrate [periplasm] + H+ [cytosol]
   Genes: btuB [YPO3910] and (tonB [YPO2193] and exbD [YPO0683] and exbB [YPO0682])

16. Ferric 2,3-dihydroxybenzoylserine transport via ton system (extracellular) (FE3DHBZStonex)
   Ferric 2,3-dihydroxybenzoylserine [extracellular space] + H+ [periplasm] → Ferric 2,3-dihydroxybenzoylserine [periplasm] + H+ [cytosol]
   Genes: tonB [YPO2193] and exbD [YPO0683] and exbB [YPO0682]

17. Fe(III)hydroxamine transport via ton system (extracellular) (FE3HOXtonex)
   Fe(III)hydroxamate [extracellular space] + H+ [periplasm] → Fe(III)hydroxamate [periplasm] + H+ [cytosol]
   Genes: tonB [YPO2193] and exbD [YPO0683] and exbB [YPO0682]

18. Ferrichrome transport via ton system (extracellular) (FECRMtonex)
   Ferrichrome [extracellular space] + H+ [periplasm] → Ferrichrome [periplasm] + H+ [cytosol]
   Genes: tonB [YPO2193] and exbD [YPO0683] and exbB [YPO0682]

19. H2O transport via diffusion (extracellular to periplasm) (H2Otex)
   H2O [extracellular space] ⇌ H2O [periplasm]
   Genes: YPO_RS07115 [YPO1222] or ompA [YPO1435]

20. Hexadecanoate transport via facilitated irreversible diffusion (extracellular to periplasm) (HDCAtexi)
   Hexadecanoate (n-C16:0) [extracellular space] → Hexadecanoate (n-C16:0) [periplasm]
   Genes: fadL [YPO2744]

21. Hexadecenoate transport via facilitated irreversible diffusion (extracellular to periplasm) (HDCEAtexi)
   Hexadecenoate (n-C16:1) [extracellular space] → Hexadecenoate (n-C16:1) [periplasm]
   Genes: fadL [YPO2744]

22. Maltotriose transport via diffusion (extracellular to periplasm) irreversible (MALTTRtexi)
   Maltotriose [extracellular space] → Maltotriose [periplasm]
   Genes: YPO_RS19545 [YPO3711]

23. MaltotetraoseMaltotriose transport via diffusion (extracellular to periplasm) irreversible (MALTTTRtexi)
   Maltotetraose [extracellular space] → Maltotetraose [periplasm]
   Genes: YPO_RS19545 [YPO3711]

24. Maltohexaose transport via diffusion (extracellular to periplasm) irreversible (MALTHXtexi)
   Maltohexaose [extracellular space] → Maltohexaose [periplasm]
   Genes: YPO_RS19545 [YPO3711]

25. MaltopentaoseMaltotriose transport via diffusion (extracellular to periplasm) irreversible (MALTPTtexi)
   Maltopentaose [extracellular space] → Maltopentaose [periplasm]
   Genes: YPO_RS19545 [YPO3711]

26. MaltoseMaltotriose transport via diffusion (extracellular to periplasm) irreversible (MALTtexi)
   Maltose [extracellular space] → Maltose [periplasm]
   Genes: YPO_RS19545 [YPO3711]

27. Myo-inositol phosphate transport via diffusion (extracellular to periplasm) (MINOHPtexi)
   Myo-Inositol hexakisphosphate [extracellular space] → Myo-Inositol hexakisphosphate [periplasm]

28. Octadecanoate transport via facilitated irreversible diffusion (extracellular to periplasm) (OCDCAtexi)
   Octadecanoate (n-C18:0) [extracellular space] → Octadecanoate (n-C18:0) [periplasm]
   Genes: fadL [YPO2744]

29. Octadecenoate (n-C18:1) transport via facilitated irreversible diffusion (extracellular to periplasm) (OCDCEAtexi)
   Octadecenoate (n-C18:1) [extracellular space] → Octadecenoate (n-C18:1) [periplasm]
   Genes: fadL [YPO2744]

30. Tetradecenoate transport via facilitated irreversible diffusion (extracellular to periplasm) (TTDCEAtexi)
   Tetradecenoate (n-C14:1) [extracellular space] → Tetradecenoate (n-C14:1) [periplasm]
   Genes: fadL [YPO2744]

31. Protoheme transport irreversible out via diffusion (periplasm to extracellular) (PHEMEtiex)
   Protoheme [periplasm] → Protoheme [extracellular space]

32. Tetradecanoate transport via facilitated irreversible diffusion (extracellular to periplasm) (TTDCAtexi)
   Tetradecanoate (n-C14:0) [extracellular space] → Tetradecanoate (n-C14:0) [periplasm]
   Genes: fadL [YPO2744]

33. Uridine transport via diffusion (extracellular to periplasm) (URItex)
   Uridine [extracellular space] ⇌ Uridine [periplasm]

Genes: YPO_RS19545, YPO_RS07115, tonB, exbD, exbB, fadL, btuB, ompA